Caption: (Top) The essential function of the apicoplast is the production of isoprenoid precursors, IPP and DMAPP, which are exported into the cytoplasm and used to synthesize small molecule isoprenoids and prenylated proteins. Parasites that are unable to synthesize isoprenoid precursors either due to inhibition of the biosynthetic pathway by fosmidomycin or loss of the apicoplast following doxycycline inhibition can be chemically rescued by addition of exogenous IPP (red). The exogenous IPP enters the host cell through unknown membrane transporters and fulfills the missing biosynthetic function. (Bottom) Reaction scheme for MEP pathway biosynthesis of IPP and DMAPP with the enzymatic step inhibited by fosmidomycin indicated.
Paper: Chemical Rescue of Malaria Parasites Lacking an Apicoplast Defines Organelle Function in Blood-Stage Plasmodium falciparum . Ellen Yeh, et al. PLoS Biol. 2011 Aug;9(8):e1001138. PMC3166167, F5
Pathway figure: Chemical Rescue of Malaria Parasites Lacking an Apicoplast Defines Organelle Function in Blood-Stage Plasmodium falciparum
